Gluconeogenesis in Vibrio cholerae serotype O1 (strain ATCC 39541 / Classical Ogawa 395 / O395)

Class: Carbohydrate biosynthesis

Member: Fructose-1,6-bisphosphatase class 1, gene fbp (VC0395_A2122), UniProt A5F599, EC 3.1.3.11
  beta-D-fructose 1,6-bisphosphate + H2O = beta-D-fructose 6-phosphate + phosphate [RHEA:11064]
  Cofactors: Mg(2+)
  Location: Cytoplasm
  Evidence for the pathway: by sequence model
Member: Phosphoenolpyruvate carboxykinase (ATP), gene pckA (VC0395_A2310), UniProt A5F4Q4, EC 4.1.1.49
  oxaloacetate + ATP = phosphoenolpyruvate + ADP + CO2 [RHEA:18617]
  Cofactors: Mn(2+)
  Location: Cytoplasm
  Evidence for the pathway: by sequence model
Member: Glucose-6-phosphate isomerase, gene pgi (VC0395_A2785), UniProt A5F3J3, EC 5.3.1.9
  alpha-D-glucose 6-phosphate = beta-D-fructose 6-phosphate [RHEA:11816]
  Location: Cytoplasm
  Function: Catalyzes the reversible isomerization of glucose-6-phosphate to fructose-6-phosphate.
  Evidence for the pathway: by sequence model
